Organism: Homo sapiens
Source: DisGeNet, disease

Members (2):
1. TAFAZZIN, WWTR1

Category: 3-Methylglutaconic aciduria type 2